Organism: Bacillus subtilis 168
Source: SubtiWiki

Genes in order:
1. paiA (BSU_32150): spermine/spermidine-N-acetyltransferase
2. paiB (BSU_32140): transcriptional repressor

Operon: paiA to paiB operon
